MNXR99919: Glucosaminyl-acylphosphatidylinositol ER flippase

Reaction: Glucosaminyl-acylphosphatidylinositol [side 1] = Glucosaminyl-acylphosphatidylinositol [side 2]
Mass and charge balanced. Transport between compartments.
Compounds:
- Glucosaminyl-acylphosphatidylinositol (MNXM163817; biggM:gacpail_cho)

The same reaction in each source database:
- BiGG GACPAILter_cho (Glucosaminyl-acylphosphatidylinositol ER flippase): Glucosaminyl-acylphosphatidylinositol [endoplasmic reticulum] = Glucosaminyl-acylphosphatidylinositol [cytosol]
